Function and main molecular mechanism of various adipokines on myocardial ischemia/reperfusion (I/R) injury
Adipokines and their potential impacts on susceptibility to myocardial ischemia/reperfusion injury in diabetes. Ronghui Han, et al. Lipids Health Dis. 2024;23(NA). PMC11558907, F2

The function and main molecular mechanism of various adipokines on myocardial ischemia/reperfusion (I/R) injury. Adipokines are mainly divided into two categories: anti-inflammatory (including adiponectin, adipsin, visfatin, chemerin, omentin and apelin, related signaling pathways are marked in each corresponding yellow box) and pro-inflammatory (leptin and resistin, related signaling pathways are marked in each corresponding blue box), while metrnl (related signaling pathway are marked in red box) exhibit opposite effects in various pathological condition. WAT: white adipose tissue; JAK2: janus-activated kinase 2; STAT3: signal transducers and activators of transcription 3; PI3K:phosphoinositide 3-kinase; Akt: protein kinase B; AMPK: AMP-activated protein kinase; PPAR: peroxisome proliferator-activated receptor; HIF-1α: hypoxia-inducible factor-1α; HO-1: heme oxygenase-1; miRNA: microRNA; NO synthase: nitric oxide synthase; HSP70: heat shock protein 70; SIRT1: sirtuin 1; FoxO1: the class O of Forkhead box 1; NAD.+: nicotinamide adenine dinucleotide; p-eNOS: phosphorylation of endothelial nitric oxide synthase; p-Akt: phosphorylation of protein kinase B; p38/MAPK: p38 mitogen-activated protein kinase; CD36: cluster of differentiation 36; PAK2: serine/threonine protein kinase 2; cGAS-STING: Cyclic GMP-AMP Synthase-Stimulator of interferon genes; LKB1: Liver Kinase B1; ULK1: UNC-51LikeAutophagyAckingKinase1; PKC: protein kinase C; ERK 1: extracellular signal-regulated kinase 1; ERK2: extracellular signal-regulated kinase 2; MMP-9: matrix metalloproteinase 9; TLR4: toll-like receptor 4; CAP1: adenylyl cyclase-associated protein 1; MG53: mitsugumin 53; HMGB1: high mobility group box1protein; NFκB: Nuclear Factor kappa B; MAPK: mitogen-activated protein kinase; PTP1B: protein tyrosine phosphatase 1B; SOC3: suppressor of cytokine signaling 3; CB1: Cannabinoid Receptor 1; CB2: Cannabinoid Receptor 2

Candidate Homo sapiens genes, from OCR of the figure and alias matching: HMGB1, TLR4, CAP1, METRNL, CGAS, ULK1, IRAK2, DUSP26, STAT3, JAK2, SIRT1, CD36
